MNXR164662: sterol O-acyltransferase

Reaction: pentanoyl-CoA + cholesterol = cholesteryl pentanoate + CoA
Mass and charge balanced.
Compounds:
- pentanoyl-CoA (MNXM1104372; chebi:57389), C26H40N7O17P3S, charge -4, SMILES CCCCC(=O)SCCNC(=O)CCNC(=O)[C@H](O)C(C)(C)COP(=O)([O-])OP(=O)([O-])OC[C@H]1O[C@@H](N2C=NC3=C2N=CN=C3N)[C@H](O)[C@@H]1OP(=O)([O-])[O-]
- cholesterol (MNXM726122; chebi:16113), C27H46O, charge 0, SMILES CC(C)CCC[C@@H](C)[C@H]1CC[C@H]2[C@@H]3CC=C4C[C@@H](O)CC[C@]4(C)[C@H]3CC[C@]12C
- cholesteryl pentanoate (MNXM45927; metacycM:CPD-21824), C32H54O2, charge 0, SMILES CCCCC(=O)O[C@H]1CC[C@@]2(C)C(=CC[C@H]3[C@@H]4CC[C@H]([C@H](C)CCCC(C)C)[C@@]4(C)CC[C@@H]32)C1
- CoA (MNXM727276; chebi:57287), C21H32N7O16P3S, charge -4, SMILES CC(C)(COP(=O)([O-])OP(=O)([O-])OC[C@H]1O[C@@H](N2C=NC3=C2N=CN=C3N)[C@H](O)[C@@H]1OP(=O)([O-])[O-])[C@@H](O)C(=O)NCCC(=O)NCCS
EC numbers: 2.3.1.26 (sterol O-acyltransferase)

The same reaction in each source database:
- MetaCyc RXN-20220: pentanoyl-CoA + cholesterol => cholesteryl pentanoate + coenzyme A
